A KEGG ortholog group

[Functional classification]
KEGG Orthology (KO) > Brite Hierarchies > Protein families: metabolism > Protein phosphatases and associated proteins
Enzymes > 3. Hydrolases > 3.1  Acting on ester bonds > 3.1.3  Phosphoric-monoester hydrolases > 3.1.3.16  protein-serine/threonine phosphatase
Protein phosphatases and associated proteins > Protein serine/threonine phosphatases > Mg2+- or Mn2+- dependent protein phosphatases (PPMs) > PPM1 phosphatases (PP2C)

The ortholog described above: protein phosphatase PTC4
KEGG ortholog K19705
Symbol: PTC4
EC: 3.1.3.16

[Genes in model organisms]
Saccharomyces cerevisiae (budding yeast): PTC4

[Cross-references]
COG: COG0631
GO: 0004722

[References]
Sharmin D et al. Effects of deletion of different PP2C protein phosphatase genes on stress responses in Saccharomyces cerevisiae. Yeast 31:393-409 (2014) PMID:25088474
